Organism: Xanthomonas campestris pv. campestris (strain B100)

Sub-pathway: L-isoleucine from 2-oxobutanoate
Step 2 of 4: Ketol-acid reductoisomerase (NADP(+)), gene ilvC (xcc-b100_0874), UniProt B0RP32, EC 1.1.1.86
  (2R)-2,3-dihydroxy-3-methylbutanoate + NADP(+) = (2S)-2-acetolactate + NADPH + H(+) [RHEA:22068]
  (2R,3R)-2,3-dihydroxy-3-methylpentanoate + NADP(+) = (S)-2-ethyl-2-hydroxy-3-oxobutanoate + NADPH + H(+) [RHEA:13493]
  Cofactors: Mg(2+)
  Function: Involved in the biosynthesis of branched-chain amino acids (BCAA). Catalyzes an alkyl-migration followed by a ketol-acid reduction of (S)-2-acetolactate (S2AL) to yield (R)-2,3-dihydroxy-isovalerate. In the isomerase reaction, S2AL is rearranged via a Mg-dependent methyl migration to produce 3-hydroxy-3-methyl-2-ketobutyrate (HMKB). In the reductase reaction, this 2-ketoacid undergoes a metal-dependent reduction by NADPH to yield (R)-2,3-dihydroxy-isovalerate.
  Evidence for the pathway: by sequence model
Step 3 of 4: Dihydroxy-acid dehydratase, gene ilvD (xcc-b100_0370), UniProt B0RMB4, EC 4.2.1.9
  (2R)-2,3-dihydroxy-3-methylbutanoate => 3-methyl-2-oxobutanoate + H2O [RHEA:24809]
  (2R,3R)-2,3-dihydroxy-3-methylpentanoate => (S)-3-methyl-2-oxopentanoate + H2O [RHEA:27694]
  Cofactors: [2Fe-2S] cluster, Mg(2+)
  Evidence for the pathway: by sequence model

Pathway: L-isoleucine biosynthesis (amino-acid biosynthesis) in Xanthomonas campestris pv. campestris (strain B100).
